Reaction: citrate (MNXM1107752) + ATP (MNXM3) + (S)-2,3-diaminopropanoate (MNXM741396) = diphosphate (MNXM11) + AMP (MNXM728294) + 2-[(L-alanin-3-ylcarbamoyl)methyl]-2-hydroxybutanedioate (MNXM746919)
Mass and charge balanced.
Compounds:
- citrate (MNXM1107752; chebi:16947), C6H5O7, charge -3, SMILES O=C([O-])CC(O)(CC(=O)[O-])C(=O)[O-]
- ATP (MNXM3; chebi:30616), C10H12N5O13P3, charge -4, SMILES NC1=NC=NC2=C1N=CN2[C@@H]1O[C@H](COP(=O)([O-])OP(=O)([O-])OP(=O)([O-])[O-])[C@@H](O)[C@H]1O
- (S)-2,3-diaminopropanoate (MNXM741396; chebi:57721), C3H8N2O2, charge 0, SMILES N[C@@H](C[NH3+])C(=O)[O-]
- diphosphate (MNXM11; chebi:33019), HO7P2, charge -3, SMILES [H]OP(=O)([O-])OP(=O)([O-])[O-]
- AMP (MNXM728294; chebi:456215), C10H12N5O7P, charge -2, SMILES NC1=NC=NC2=C1N=CN2[C@@H]1O[C@H](COP(=O)([O-])[O-])[C@@H](O)[C@H]1O
- 2-[(L-alanin-3-ylcarbamoyl)methyl]-2-hydroxybutanedioate (MNXM746919; chebi:142969), C9H12N2O8, charge -2, SMILES [NH3+][C@@H](CNC(=O)C[C@](O)(CC(=O)[O-])C(=O)[O-])C(=O)[O-]

The same reaction in each source database:
- KEGG: ATP + L-2,3-Diaminopropanoate + Citrate <=> AMP + Diphosphate + 2-[(L-Alanin-3-ylcarbamoyl)methyl]-2-hydroxybutanedioate
- MetaCyc: ATP + L-2,3-diaminopropanoate + citrate => AMP + diphosphate + 2-[(L-alanin-3-ylcarbamoyl)methyl]-2-hydroxybutanedioate + H+
- Rhea: (S)-2,3-diaminopropanoate + citrate + ATP = 2-[(L-alanin-3-ylcarbamoyl)methyl]-2-hydroxybutanedioate + AMP + diphosphate
- ModelSEED: ATP + Citrate + L-2,3-Diaminopropionate = PPi + AMP + H+ + 2-({[(2S)-2-amino-2-carboxyethyl]carbamoyl}methyl)-2-hydroxybutanedioate

Names: L-2,3-diaminopropanoate:citrate ligase (AMP, 2-[(L-alanin-3-ylcarbamoyl)methyl]-2-hydroxybutanedioate-forming); L-2,3-diaminopropanoate--citrate ligase
EC numbers: 6.3.2.54 (L-2,3-diaminopropanoate--citrate ligase); 6.3.2.ab
Source identifiers: KEGG R12308, MetaCyc RXN-19820, Rhea 59124, ModelSEED rxn47618
MetaNetX MNXR163767
